MNXR161272: Phospholipid: diacylglycerol acyltransferase (16:1(9Z)/20:5(5Z,8Z,11Z,14Z,17Z)/20:5(5Z,8Z,11Z,14Z,17Z))

Reaction: 1,2-Diacyl-sn-glycerol(16:1(9Z)/20:5(5Z,8Z,11Z,14Z,17Z)) + Phosphatidylethanolamine(20:5(5Z,8Z,11Z,14Z,17Z)/20:5(5Z,8Z,11Z,14Z,17Z)) = 1-20:5(5Z,8Z,11Z,14Z,17Z)-2-lysophosphatidylethanolamine + Triacylglycerol (16:1(9Z)/20:5(5Z,8Z,11Z,14Z,17Z)/20:5(5Z,8Z,11Z,14Z,17Z))
Not balanced or not checked.
Compounds:
- 1,2-Diacyl-sn-glycerol(16:1(9Z)/20:5(5Z,8Z,11Z,14Z,17Z)) (MNXM1091529; biggM:12dgr1619Z205n3)
- Phosphatidylethanolamine(20:5(5Z,8Z,11Z,14Z,17Z)/20:5(5Z,8Z,11Z,14Z,17Z)) (MNXM1093898; biggM:pe205n3)
- 1-20:5(5Z,8Z,11Z,14Z,17Z)-2-lysophosphatidylethanolamine (MNXM1091657; biggM:1agpe205)
- Triacylglycerol (16:1(9Z)/20:5(5Z,8Z,11Z,14Z,17Z)/20:5(5Z,8Z,11Z,14Z,17Z)) (MNXM1094210; biggM:tag1619Z205n3205n3)

The same reaction in each source database:
- BiGG PLDAGAT_HDE_EPA_EPA_PE_14_c (Phospholipid: diacylglycerol acyltransferase (16:1(9Z)/20:5(5Z,8Z,11Z,14Z,17Z)/20:5(5Z,8Z,11Z,14Z,17Z))): 1-20:5(5Z,8Z,11Z,14Z,17Z)-2-lysophosphatidylethanolamine + Triacylglycerol (16:1(9Z)/20:5(5Z,8Z,11Z,14Z,17Z)/20:5(5Z,8Z,11Z,14Z,17Z)) = 1,2-Diacyl-sn-glycerol(16:1(9Z)/20:5(5Z,8Z,11Z,14Z,17Z)) + Phosphatidylethanolamine(20:5(5Z,8Z,11Z,14Z,17Z)/20:5(5Z,8Z,11Z,14Z,17Z))
